# mitochondrial import receptor subunit TOM6
KEGG ortholog K17772
Symbol: TOM6

Functional classification
- KEGG Orthology (KO) > Brite Hierarchies > Protein families: genetic information processing > Mitochondrial biogenesis
- KEGG Orthology (KO) > Brite Hierarchies > Protein families: signaling and cellular processes > Transporters
- Mitochondrial biogenesis > Mitochondrial protein import machinery > Outer membrane > Transporter outer membrane (TOM) complex
- Transporters > Other transporters > Primary active transporters

Genes in model organisms
- Homo sapiens (human): TOMM6
- Mus musculus (house mouse): Tomm6
- Saccharomyces cerevisiae (budding yeast): TOM6
- Rattus norvegicus (rat): Tomm6
- Danio rerio (zebrafish): tomm6

Cross-references
- GO: 0008320
- TC: 3.A.8.1

References
- Kato H and Mihara K. Identification of Tom5 and Tom6 in the preprotein translocase complex of human mitochondrial outer membrane. Biochem Biophys Res Commun 369:958-63 (2008) PMID:18331822
- Model K et al. Multistep assembly of the protein import channel of the mitochondrial outer membrane. Nat Struct Biol 8:361-70 (2001) PMID:11276259
